Target: ATP8B2
Organism: Homo sapiens
Identifier: P98198
Protein name: Phospholipid-transporting ATPase ID

Regulation collected from pathway and interaction resources:
FOXP3 (Forkhead box protein P3) regulates transcription of ATP8B2 [HTRIdb; PMID 20554955]
Binding partners, no direction known: TMEM30A [HINT, IntAct; PMID 20947505, 20961850]; TMEM30B [HINT, IntAct; PMID 20947505, 20961850]

Intercellular roles and location: intracellular, plasma membrane, receptor, transmembrane